Pathway figure: Helicobacter pylori Infection Elicits Type I Interferon Response in Human Monocytes via Toll-Like Receptor 8 Signaling
Paper: Helicobacter pylori Infection Elicits Type I Interferon Response in Human Monocytes via Toll-Like Receptor 8 Signaling. Chalystha Yie Qin Lee, et al. J Immunol Res. 2022;2022:3861518. PMC9617731, F9
Automatic matches of the figure's words to Homo sapiens gene names (unchecked): TLR2, TLR5, IRF7, TLR8

Caption: Illustration depicting the detection of H. pylori ssRNA by the endosomal TLR8 and downstream signaling pathway that results in transactivation of IFN-α and IFN-β. In contrast, extracellular bacteria molecules are detected mainly by TLR2 and TLR5 that trigger activation of NF-κB that transactivates proinflammatory cytokines such as IL-1β and IL-6.
